A pathway in Rattus norvegicus.

Steps of the pathway (the order is not curated; it follows the arrows of the diagram):
1. CH3-(CH2)10-COO- leads to HO-CH-(CH2)10-COO- (catalysed by (Cyp2e1, Cyp1a2, Cyp3a2, Cyp2d6 (Cyp2d4), Cyp4a11 (Cyp4a2), Cyp2a6, Cyp1a1))
2. HO-CH-(CH2)10-COO- leads to HOC-(CH2)10-COO- (catalysed by (Adh6, Adh1c, Adh1 (Adh1c), ADH1B, Adh4, Adh7))
3. HOC-(CH2)10-COO- leads to -OOC-(CH2)10-COO- (catalysed by (Aldh1a1, Aldh2))
4. -OOC-(CH2)10-COO- leads to [Beta Oxidation] (dashed line)

Gene products (12): Cyp2e1, Cyp1a2, Cyp3a2, Cyp2d4, Adh6, Adh1c, Cyp4a2, Adh4, Aldh1a1, Adh7, Aldh2, Cyp1a1

Small molecules: HO-CH-(CH2)10-COO- (CHEBI:39567), HOC-(CH2)10-COO- (PubChem-compound 3084276), CH3-(CH2)10-COO- (CHEBI:30805), -OOC-(CH2)10-COO- (CHEBI:76273)

Pathway name: Fatty acid omega-oxidation
Rattus norvegicus pathway, WikiPathways WP133
Classified as: fatty acid degradation pathway; fatty acid omega degradation pathway

Dodecanoate, or lauric acid, is found in the fats and oils of both plants and animals, especially coconut and palm kernel oil. This pathway shows the degradation of dodecanoate leading to beta oxidation.

Linked pathways: Beta Oxidation